Complex: HU complex, variant hupA
Organism: Escherichia coli K-12
Complex Portal accession: CPX-1959
Also called: HUa-DNA-complex; HUalpha-DNA-complex; HUalpha-DNA binding complex; HUalpha-DNA bending complex; HUa-DNA binding complex; HUa-DNA bending complex; HUalpha complex; dbha dimer
Assembly: Homodimer

Non-sequence specific DNA binding protein complex that is capable of wrapping DNA forming nucleosome-like structures. May play a role in replication initiation, transcription, DNA repair and may protect DNA against UV- or gamma-radiation. Binds strongly bent, kinked or distorted DNA, such as that found in damaged DNA with high affinity, but also has a key architectural roles in DNA nucleoid compaction and in constraining negative supercoils in DNA via largely sequence-independent DNA binding. HU also causes stiffening of DNA at high concentrations. Also binds to dnaA during replication initiation as does the alpha homodimer (CPX-1959). Also binds to DnaA during replication initiation as does the heterodimer (CPX-1958). The alpha homodimer is predominantly present in the early log phase. DNA-binding is both, topology- or structural-dependent and sequence-specific.

Properties: Homodimer. Binds to double-stranded DNA.

Gene Ontology: HU-DNA complex (GO:1990178); DNA repair (GO:0006281); double-stranded DNA binding (GO:0003690); bacterial nucleoid DNA packaging (GO:0036386); DNA replication initiation (GO:0006270)

Components:
1. hupA (DNA-binding protein HU-alpha, UniProt P0ACF0), 2 copies

PDB structures: 1mul
Evidence: physical interaction evidence used in manual assertion (ECO:0000353); intact:EBI-6678706
References: PMID 12875839